ATIC: pathway-derived functional interactions
Reactome functional interaction network. Organism: Homo sapiens.

- ATIC is functionally linked, without direction, to [same complex, shared input] GRB2, PLCG1, SHC1.